Reaction: putrescine (MNXM118) + 2-oxoglutarate (MNXM1368744) = 1-pyrroline (MNXM1880) + L-glutamate (MNXM741173) + H2O (WATER)
Mass and charge balanced.
Compounds:
- putrescine (MNXM118; chebi:326268), C4H14N2, charge 2, SMILES [NH3+]CCCC[NH3+]
- 2-oxoglutarate (MNXM1368744; chebi:16810), C5H4O5, charge -2, SMILES O=C([O-])CCC(=O)C(=O)[O-]
- 1-pyrroline (MNXM1880; chebi:36781), C4H8N, charge 1, SMILES C1=[NH+]CCC1
- L-glutamate (MNXM741173; chebi:29985), C5H8NO4, charge -1, SMILES [NH3+][C@@H](CCC(=O)[O-])C(=O)[O-]
- H2O (WATER; mnx:WATER), H2O, charge 0, SMILES [H]O[H]

The same reaction in each source database:
- Rhea: putrescine + 2-oxoglutarate = 1-pyrroline + L-glutamate + H2O
- SABIO-RK: 2-Oxoglutarate + Putrescine = H2O + L-Glutamate + 1-Pyrroline
- ModelSEED: 2-Oxoglutarate + Putrescine = H2O + L-Glutamate + 1-Pyrroline

Names: putrescine aminotransferase; 2.6.1.82-RXN.c; PAT; YgjG; butane-1,4-diamine:2-oxoglutarate aminotransferase; putrescine transaminase; putrescine-alpha-ketoglutarate transaminase; putrescine:2-oxoglutarate aminotransferase; putrescine:alpha-ketoglutarate aminotransferase; putrescine--2-oxoglutarate transaminase
EC numbers: 2.6.1.82 (putrescine--2-oxoglutarate transaminase)
Source identifiers: Rhea 12268, SABIO-RK 12833, ModelSEED rxn17660
MetaNetX MNXR113447
